Reaction: NAD+ + H2O + 3-Methoxy-4-hydroxyphenylacetaldehyde <-> NADH + H+ + Homovanillate (SABIO-RK)
Pathways: Metabolic pathways; Tyrosine metabolism
KEGG Reaction: R04888